Caption: The “Bcl-2 family regulated” apoptotic pathway is initiated by cytotoxic stimuli, including DNA damaging agents and cytokine withdrawal, which perturb the balance between pro-survival and pro-apoptotic Bcl-2 family proteins within the cell, leading to activation of the downstream caspase cascade and ultimately apoptosis. The Bcl-2 family of proteins consists of the pro-apoptotic BH3-only proteins (including Bim, Bad, tBid, Hrk, Bmf, Bik, Puma and Noxa), the pro-survival Bcl-2 proteins (including Bcl-2, Bcl-xL, Bcl-w, Mcl-1, A1 and Boo/Diva) and the pro-apoptotic executioner proteins (Bax, Bak and possibly also Bok). Signaling via the intrinsic pathway leads to the activation of the BH3-only proteins, by either transcriptional or post-translational mechanisms, allowing the BH3-only proteins to engage the Bcl-2 pro-survival proteins, thereby releasing Bax and Bak to induce mitochondrial outer membrane permeabilization (MOMP). The subsequent release of cytochrome c from the mitochondrial outer membrane, together with Apaf-1 and dATP, forms the apoptosome leading to the activation of the initiator caspase, caspase-9 and the activation of downstream activator caspases-3, -6, -7, which proteolyze hundreds of cellular proteins and result in the destruction of the cell. The “death receptor” pathway is initiated by the engagement of death receptors at the cell membrane that signal via the adaptor protein FADD to activate the initiator caspase, caspase-8, leading to activation of the effector caspases, caspases-3, -6 and -7 and apoptosis induction. The “death receptor” pathway can engage the “Bcl-2 family regulated” pathway through caspase-8 mediated cleavage and activation of the BH3-only protein Bid to tBid, which can then bind and sequester the Bcl-2 pro-survival proteins and/or directly activate Bax/Bak.
Paper: The essential role of evasion from cell death in cancer. Gemma Kelly, et al. Adv Cancer Res. ;111:39-96. PMC3128425, F1
Pathway figure: Essential role of evasion from cell death in cancer
